Ortholog: Bacteriophage tail tube protein
KEGG ortholog K06908
Symbol: FII

[Functional classification]
KEGG Orthology (KO) > Not Included in Pathway or Brite > Poorly characterized > Function unknown

[Genes in model organisms]
Pseudomonas aeruginosa PAO1: PA0623

[Cross-references]
COG: COG3498

[References]
Temple LM et al. Nucleotide sequence of the genes encoding the major tail sheath and tail tube proteins of bacteriophage P2. Virology 181:353-8 (1991) PMID:1825255
